Relations of Homo sapiens RPL26P6 in Comparative Toxicogenomics Database, through Pathway Commons

RPL26P6 is affected by aristolochic acid A [PMID 33212167]; chloropicrin [PMID 26352163].